MNXR203433: reaction in the MetaNetX namespace

Reaction: (9Z)-octadecenoyl-CoA (MNXM1364155) + 16-methylheptadecan-1-ol (MNXM1370365) = 1-O-16-methylheptadecyl (9Z)-octadecenoate (MNXM1411931) + CoA (MNXM727276)
Mass and charge balanced.
Compounds:
- (9Z)-octadecenoyl-CoA (MNXM1364155; chebi:57387), C39H64N7O17P3S, charge -4, SMILES CCCCCCCC/C=C\CCCCCCCC(=O)SCCNC(=O)CCNC(=O)[C@H](O)C(C)(C)COP(=O)([O-])OP(=O)([O-])OC[C@H]1O[C@@H](N2C=NC3=C2N=CN=C3N)[C@H](O)[C@@H]1OP(=O)([O-])[O-]
- 16-methylheptadecan-1-ol (MNXM1370365; chebi:84911), C18H38O, charge 0, SMILES CC(C)CCCCCCCCCCCCCCCO
- 1-O-16-methylheptadecyl (9Z)-octadecenoate (MNXM1411931; chebi:232010), C36H70O2, charge 0, SMILES CCCCCCCC/C=C\CCCCCCCC(=O)OCCCCCCCCCCCCCCCC(C)C
- CoA (MNXM727276; chebi:57287), C21H32N7O16P3S, charge -4, SMILES CC(C)(COP(=O)([O-])OP(=O)([O-])OC[C@H]1O[C@@H](N2C=NC3=C2N=CN=C3N)[C@H](O)[C@@H]1OP(=O)([O-])[O-])[C@@H](O)C(=O)NCCC(=O)NCCS

The same reaction in each source database:
- Rhea 81803: 16-methylheptadecan-1-ol + (9Z)-octadecenoyl-CoA = 1-O-16-methylheptadecyl (9Z)-octadecenoate + CoA
